# Kynostatin 272
KEGG compound C15655
Also called: KNI-272

## Properties
  Formula: C33H41N5O6S2
  Exact mass: 667.2498
  Mol weight: 667.8385

## Cross-references
  CAS: 147318-81-8
  PubChem: 17396644
  ChEBI: 80006
  PDB-CCD: KNI[PDBj]
  NIKKAJI: J1.635.690E
